Cltc: innate immunity interactions
Curated in InnateDB. Organism: Mus musculus.

- Eed physically associates with Cltc (physical association). coimmunoprecipitation, stem cell, embryo, PMID 24457600